MNXR205130: reaction in the MetaNetX namespace

Reaction: Phosphatidate-Ld-Pi-Pool + H2O = 1,2-Diacylglycerol-Ld-Pi-Pool + 2 H(+) + phosphate
Mass and charge balanced.
Compounds:
- Phosphatidate-Ld-Pi-Pool (MNXM1563665; vmhM:HC02053), C5H7O8P*2, charge 0, SMILES [*]C(=O)OCC(COP(=O)(O)O)OC([*])=O
- H2O (WATER; mnx:WATER), H2O, charge 0, SMILES [H]O[H]
- 1,2-Diacylglycerol-Ld-Pi-Pool (MNXM1563670; vmhM:HC02059), C5H6O5*2, charge 0, SMILES [*]C(=O)OC[C@H](CO)OC([*])=O
- H(+) (MNXM1; mnx:PROTON), H, charge 1, SMILES [H+]
- phosphate (MNXM9; chebi:43474), HO4P, charge -2, SMILES [H]OP(=O)([O-])[O-]

The same reaction in each source database:
- VMH HMR_0600: Water + Phosphatidate-Ld-Pi-Pool => hydrogenphosphate + 1,2-Diacylglycerol-Ld-Pi-Pool
